Pathway figure: Uncommon Terpenoids from Salvia Species: Chemistry, Biosynthesis and Biological Activities
Paper: Uncommon Terpenoids from Salvia Species: Chemistry, Biosynthesis and Biological Activities. Salar Hafez Ghoran, et al. Molecules. 2022 Feb;27(3):1128. PMC8838292, F13

Caption: Proposed biosynthetic pathway for the formation of tricyclic sesterterpene lactones.
